A biochemical reaction

Equation
O-Phosphorylhomoserine + L-Selenocysteine <=> L-Selenocystathionine + Orthophosphate

Compounds
Orthophosphate (C00009, H3PO4)
L-Selenocysteine (C05688, C3H7NO2Se)
L-Selenocystathionine (C05699, C7H14N2O4Se)
O-Phosphorylhomoserine (C05702, C4H10NO6P)

Substrate-product pairs
L-Selenocysteine / L-Selenocystathionine (RC00056)

Pathways
Selenocompound metabolism (map00450)
Metabolic pathways (map01100)

Name of this reaction: O-phosphorylhomoserine:selenocysteine Se-(3-amino-3-carboxypropyl)transferase
KEGG reaction R04944
Also called: O-phosphorylhomoserine phosphate-lyase (adding selenocysteine)

Enzymes
4.2.99.10 Transferred to (EC 2.5.1.48)

Orthologs
cystathionine gamma-synthase (metB, K01739): budding yeast STR2, HSU1, YML082W; Arabidopsis AT1G33320, MTO1; E. coli metB
